ModelSEED model template for fungi. Each reaction is followed by the functional roles that bring it into a model.

O2 + beta-Carotene <=> 2 Retinal (rxn00025; conditional)
H2O + NAD + Retinal <=> NADH + 2 H+ + Tretin M (rxn01529; conditional)
UDPglucuronate + Tretin M <=> UDP + Retinoyl glucuronide (rxn02078; conditional)
Bathorhodopsin <=> Lumirhodopsin (rxn03415; gapfilling)
Lumirhodopsin <=> Metarhodopsin (rxn04144; gapfilling)
NAD + 9-cis-Retinol <=> NADH + H+ + 9-cis-Retinal (rxn11893; conditional)
  requires: 11-cis-retinol dehydrogenase (EC 1.1.1.315)
H2O + O2 + 9-cis-Retinal <=> H2O2 + H+ + 9-cis-Retinoic acid (rxn11895; conditional)
NADP + 9-cis-Retinol <=> NADPH + H+ + 9-cis-Retinal (rxn11894; gapfilling)
H2O + NAD + 9-cis-Retinal <=> NADH + 2 H+ + 9-cis-Retinoic acid (rxn11896; conditional)
NAD + Retinol <=> NADH + H+ + Retinal (rxn01530; conditional)
  requires: alcohol dehydrogenase (EC 1.1.1.1) OR retinol dehydrogenase (EC 1.1.1.105)
H2O + O2 + Retinal <=> H2O2 + H+ + Tretin M (rxn01531; conditional)
NADPH + O2 + H+ + Tretin M <=> H2O + NADP + all-trans-18-Hydroxyretinoic acid (rxn11900; conditional)
  requires: unspecific monooxygenase (EC 1.14.14.1)
Palmitoyl-CoA + Retinol <=> CoA + Retinol palmitate (rxn01701; conditional)
H2O + Retinol palmitate <=> H+ + Palmitate + Retinol (rxn01702; conditional)
Retinol + Acyl-CoA <=> CoA + Retinyl ester (rxn06160; conditional)
H2O + Retinyl ester <=> Carboxylic acid + 11-cis-Retinol (rxn11898; conditional)
NADP + 11-cis-Retinol <=> NADPH + H+ + 11-cis-Retinal (rxn11891; gapfilling)
NADH + H+ + 11-cis-Retinal <=> NAD + 11-cis-Retinol (rxn02183; gapfilling)
Palmitoyl-CoA + 11-cis-Retinol <=> CoA + 11-cis-Retinyl palmitate (rxn11892; conditional)
H2O + 11-cis-Retinyl palmitate <=> H+ + Palmitate + 11-cis-Retinol (rxn02184; conditional)
11-cis-Retinol + Palmitoylphosphatidylcholine <=> 11-cis-Retinyl palmitate + 3-Lysolecithin (rxn11899; conditional)
NADP + Retinol <=> NADPH + H+ + Retinal (rxn11890; gapfilling)
Retinol + Lecithin <=> 3-Lysolecithin + Retinyl ester (rxn11897; conditional)
NADPH + O2 + H+ + Tretin M <=> H2O + NADP + all-trans-5,6-Epoxyretinoic acid (rxn11901; conditional)
  requires: unspecific monooxygenase (EC 1.14.14.1)
NADPH + O2 + H+ + Tretin M <=> H2O + NADP + all-trans-4-Hydroxyretinoic acid (rxn11902; conditional)
  requires: unspecific monooxygenase (EC 1.14.14.1)

Name of this pathway: Retinol metabolism